E3 ubiquitin ligase: sli-1 (E3 ubiquitin-protein ligase CBL)
Species: Caenorhabditis elegans
Database: UbiBrowser, known E3 ligase substrates
Description: E3 family: RING

Substrates (1):
- src-1 (Tyrosine protein-kinase src-1): PMID 29498112
